rno-miR-26b-5p
Rattus norvegicus, miRTarBase

Content: experimentally tested microRNA to target interactions; genes are those of the organism named

Repressed targets with strong evidence (6):
- Ccn2 (cellular communication network factor 2): Immunohistochemistry, Luciferase reporter assay, Microarray, qRT-PCR, Western blot; PMID 27322082
- Ccnd1 (cyclin D1): Immunohistochemistry, Luciferase reporter assay, Microarray, qRT-PCR, Western blot; PMID 27322082
- Gata4 (GATA binding protein 4): Luciferase reporter assay, qRT-PCR, Western blot; PMID 22678827
- Keap1 (Kelch-like ECH-associated protein 1): Luciferase reporter assay, qRT-PCR, Western blotting; PMID 32104267
- Pten (phosphatase and tensin homolog): Luciferase reporter assay, qRT-PCR; PMID 22614013
- Trpc3 (transient receptor potential cation channel, subfamily C, member 3): Luciferase reporter assay, qRT-PCR, Western blot (site CUCCUAAGUAUGAAAUACUUGAA); PMID 22678827
